ModelSEED biochemistry: EC 1.20.1

1 reactions.

phosphonate:NAD+ oxidoreductase (rxn04004): H2O + NAD + Phosphonate => NADH + Phosphate + 2 H+. EC 1.20.1.1; dG'0 -201.8 +/- 1.5 kcal/mol (dGPredictor); KEGG R05746; MetaCyc 1.20.1.1-RXN; Rhea 13173, 13174, 13175, 13176; also called NAD:phosphite oxidoreductase; phosphite dehydrogenase; phosphonate dehydrogenase